# Rtn4rl1
Organism: Mus musculus
Protein name: Reticulon-4 receptor-like 1

Receptors in cell-cell communication lists:
Adgrb1 (Adhesion G protein-coupled receptor B1): listed by ConnectomeDB2025; PMID 30477585, 34758294
Adgrb3 (Adhesion G protein-coupled receptor B3): listed by ConnectomeDB2025; PMID 34758294